MNXR195165: glycine hydroxymethyltransferase

Reaction: holo-SHMT-Glycine (MNXM1137479) + (6S)-5-methyl-5,6,7,8-tetrahydrofolate (MNXM1363963) = Enzyme-Glycine-5-Methyltetrahydrofolate complex (MNXM1137480)
Not balanced or not checked.
Compounds:
- holo-SHMT-Glycine (MNXM1137479; sabiorkM:32148)
- (6S)-5-methyl-5,6,7,8-tetrahydrofolate (MNXM1363963; chebi:18608), C20H23N7O6, charge -2, SMILES CN1C2=C(N=C(N)NC2=O)NC[C@@H]1CNC1=CC=C(C(=O)N[C@@H](CCC(=O)[O-])C(=O)[O-])C=C1
- Enzyme-Glycine-5-Methyltetrahydrofolate complex (MNXM1137480; sabiorkM:32149)
EC numbers: 2.1.2.1 (glycine hydroxymethyltransferase)

The same reaction in each source database:
- SABIO-RK 15781: 5-Methyltetrahydrofolate + holo-SHMT-Glycine = Enzyme-Glycine-5-Methyltetrahydrofolate complex
